Possible Homo sapiens genes, matched automatically to the figure's text: IRF6

Caption: Schematic summary of the gastrointestinal microbial contribution to the development of NAFLD. The colored arrows represent stimulated effect, as well as the inhibitory effect shown with cross line. The arrows with identical color means same pathway involved, and the black arrow indicates increased secretion of LPS. Abbreviations: NAFLD: nonalcoholic fatty liver disease; FA: fatty acid; IR: insulin resistance; LPS: lipopolysaccharide; BA: bile acid; TMA: trimethylamine; TMAO: trimethylamine-N-oxide.
Paper: Gut Microbiota and Nonalcoholic Fatty Liver Disease: Insights on Mechanism and Application of Metabolomics. Xuyun He, et al. Int J Mol Sci. 2016 Mar;17(3):300. PMC4813164, F1
Pathway figure: Schematic summary of the gastrointestinal microbial contribution to the development of NAFLD
